Organism: Homo sapiens
Source: CollecTRI2
Regulator class: DNA-binding transcription factor
Content: signed links from curated resources and from text mining of abstracts (ExTRI2); counts in brackets are statements of an increase or a decrease

Activated targets (4):
- CTNNB1 (catenin beta 1): ExTRI2; PMID 35688290
- FZD6 (frizzled class receptor 6): ExTRI2 (3 up, 0 down); PMID 35688290
- POU5F1 (POU class 5 homeobox 1): ExTRI2; PMID 35688290
- SOX2 (SRY-box transcription factor 2): ExTRI2; PMID 35688290

Regulator: ZNF501 (zinc finger protein 501)
